Chlordan
Danio rerio, Comparative Toxicogenomics Database, MeSH D002706

Effects on cell and tissue processes:
- [Chlordan results in decreased neuromuscular junction development] which results in decreased neuromuscular junction, in Embryo, Nonmammalian, Neurons (PMID 36511510)
- Chlordan results in decreased neuromuscular junction development, in Embryo, Nonmammalian, Neurons (PMID 36511510)
- Chlordan results in decreased neuron projection arborization, in Embryo, Nonmammalian, Neurons (PMID 36511510)
- Chlordan affects swimming behavior, in Embryo, Nonmammalian (PMID 36511510)
- Chlordan results in decreased thigmotaxis, in Embryo, Nonmammalian (PMID 36511510)
